Geranyl diphosphate biosynthesis in Capsicum annuum (Capsicum pepper)

Class: Isoprenoid biosynthesis

Sub-pathway: geranyl diphosphate from dimethylallyl diphosphate and isopentenyl diphosphate
Step 1 of 1: Geranylgeranyl pyrophosphate synthase, chloroplastic, gene GGPS1, UniProt P80042, EC 2.5.1.-, 2.5.1.1, 2.5.1.29, 2.5.1.10
  isopentenyl diphosphate + dimethylallyl diphosphate = (2E)-geranyl diphosphate + diphosphate [RHEA:22408] PMID:1303794
  isopentenyl diphosphate + (2E)-geranyl diphosphate = (2E,6E)-farnesyl diphosphate + diphosphate [RHEA:19361] PMID:1303794
  isopentenyl diphosphate + (2E,6E)-farnesyl diphosphate = (2E,6E,10E)-geranylgeranyl diphosphate + diphosphate [RHEA:17653] PMID:1303794
  Cofactors: Mg(2+)
  Location: Plastid, chloroplast
  Evidence for the pathway: experimental (PMID:1303794)
